Curated chemical-gene interactions, Comparative Toxicogenomics Database
Organism: Rattus norvegicus

The compound results in increased expression of mRNA:
- Dusp1, Errfi1 (PMID 25851902)

The compound results in decreased expression of mRNA:
- Ins1 (PMID 25851902)

Interactions in context:
- the compound inhibits the reaction [IL1B protein results in increased expression of CCL2 mRNA] (PMID 25851902)
- the compound inhibits the reaction [IL1B protein results in increased secretion of CCL2 protein] (PMID 25851902)
- the compound inhibits the reaction [IL1B protein results in increased expression of CCL20 mRNA] (PMID 25851902)
- the compound inhibits the reaction [IL1B protein results in increased secretion of CCL20 protein] (PMID 25851902)

Effects on cell and tissue processes:
- the compound results in increased negative regulation of transcription by RNA polymerase II, in Insulin-Secreting Cells, Cell Line, Tumor (PMID 25851902)
- the compound results in increased positive regulation of cell death, in Insulin-Secreting Cells, Cell Line, Tumor (PMID 25851902)
- the compound results in increased positive regulation of glucocorticoid mediated signaling pathway, in Insulin-Secreting Cells, Cell Line, Tumor (PMID 25851902)
- the compound inhibits the reaction [IL1B protein results in increased positive regulation of NF-kappaB transcription factor activity], in Insulin-Secreting Cells, Cell Line, Tumor (PMID 25851902)
- the compound results in increased positive regulation of transcription by RNA polymerase II, in Insulin-Secreting Cells, Cell Line, Tumor (PMID 25851902)

Compound: mercaptosteroid 6 (MeSH C000600817)
